haizao yuhu
Rattus norvegicus, Comparative Toxicogenomics Database, MeSH C560811

Interactions in context:
- haizao yuhu inhibits the reaction [Propylthiouracil results in increased expression of AKT1 mRNA] (PMID 37295576)
- haizao yuhu inhibits the reaction [Propylthiouracil results in increased expression of CCND1 mRNA] (PMID 37295576)
- haizao yuhu inhibits the reaction [Propylthiouracil results in increased expression of CCND1 protein] (PMID 37295576)
- haizao yuhu inhibits the reaction [Propylthiouracil results in increased expression of KDR mRNA] (PMID 37295576)
- haizao yuhu inhibits the reaction [Propylthiouracil results in increased expression of KDR protein] (PMID 37295576)
- haizao yuhu inhibits the reaction [Propylthiouracil results in increased expression of and results in increased phosphorylation of PIK3R1 protein] (PMID 37295576)
- haizao yuhu inhibits the reaction [Propylthiouracil results in increased expression of PIK3R1 mRNA] (PMID 37295576)
- haizao yuhu inhibits the reaction [Propylthiouracil results in increased expression of PIK3R1 protein] (PMID 37295576)
- haizao yuhu inhibits the reaction [Propylthiouracil results in increased expression of TSHB protein] (PMID 37295576)
- haizao yuhu inhibits the reaction [Propylthiouracil results in increased expression of VEGFA mRNA] (PMID 37295576)
- haizao yuhu inhibits the reaction [Propylthiouracil results in increased expression of VEGFA protein] (PMID 37295576)

Effects on cell and tissue processes:
- haizao yuhu inhibits the reaction [[Propylthiouracil affects thyroid hormone metabolic process] which results in decreased abundance of Thyroxine], in Serum (PMID 37295576)
- haizao yuhu inhibits the reaction [[Propylthiouracil affects thyroid hormone metabolic process] which results in decreased abundance of Triiodothyronine], in Serum (PMID 37295576)
